Text mining of the figure suggests these Homo sapiens genes: KCNJ5, NACA, MC2R, ATP2B3, CTNNB1, CYP11B2, ARMC5

Caption: Mechanisms responsible for aldosterone synthesis in zona glomerulosa cells under normal physiological conditions and excess production in primary aldosteronism. The strongly negative resting membrane potential of zona glomerulosa (ZG) cells under resting physiological conditions is maintained by the concentration gradient of K+ between the intracellular and extracellular space, which is generated by the activity of the Na+, K+-ATPase. Angiotensin II and increased K+ lead to cell membrane depolarization, which opens voltage-dependent Ca2+ channels. Furthermore, Angiostensin II acts through the Angiotensin II type 1 receptor (AT1R) inducing Ca2+ release from the endoplasmic reticulum. Consequently, the increase in intracellular Ca2+ concentration activates the calcium signaling pathway, which triggers activation of CYP11B2 transcription. The role for ACTH in the regulation of aldosterone secretion whether in normal physiology or in PA is in part determined by the level of expression of ACTH receptors (MC2R) in ZG cells. MC2R which is a GPCR coupled to the stimulatory Gsα subunit may induce an increase of intracellular cAMP concentration which activates protein kinase A thereby increasing CREB phosphorylation and CYP11B2 transcription. Aberrant expression of other GPCR may also be responsible for aldosterone excess despite a suppressed renin angiotensin system: eutopic GPCR include those for serotonin (5-HT4R); ectopic GPCR include those for glucose-dependent insulinotropic peptide (GIPR), luteinizing hormone/human chorionic gonadotropin (LH–hCG R), β-adrenergic receptors (β-AR), vasopressin (V1-AVPR) glucagon (glucagon receptor), TRH (TRH R), and Endothelin-1 ETA and ETB receptors. Other mechanisms implicated in PA involve somatic and germline mutations in ion channels genes regulating intracellular ionic homeostasis and cell membrane potentials: increase intracellular Na+ concentrations and cell membrane depolarization result from KCNJ5 gain-of-function mutations affecting GIRK4 and ATP1A1 mutations of the Na+, K+-ATPase. Direct increase of intracellular Ca2+ concentrations could also result from mutations in ATP2B3 encoding for the plasma membrane Ca2+-ATPase, mutations in CACNA1D affecting the Cav1.3 subunit of the L-type voltage-gated calcium channel or CACNA1H affecting the Cav3.2 subunit of the voltage-gated calcium channel. Finally dysregulation in cellular proliferation/apoptosis accelerating adenoma formation could be due either to activation of the Wnt/β-catenin pathway or to gene mutations such as ARMC5 although the mechanism of the latter mutation is not fully elucidated.
Paper: Role of ACTH and Other Hormones in the Regulation of Aldosterone Production in Primary Aldosteronism. Nada El Ghorayeb, et al. Front Endocrinol (Lausanne). 2016;7:72. PMC4921457, Figure 1
Pathway figure: Mechanisms responsible for aldosterone synthesis in zona glomerulosa cells under normal physiological conditions and excess production in primary aldosteronism
